Regulon: FMN regulon
Species: Staphylococcus saprophyticus subsp. saprophyticus ATCC 15305
Database: RegPrecise 3
Biological process: Riboflavin biosynthesis
Effector: Flavin mononucleotide
Regulator family: RF00050
Regulog: FMN - Staphylococcaceae
Regulator type: RNA regulatory element
Size: 5 genes in 2 operons
Method: comparative genomics reconstruction; positions are relative to the first gene's start codon

Regulated operons:
- ribD-ribE-ribBA-ribH. Element: TATTCTTTCGGGGCA... at -293 (score 125). Genes: ribD (SSP0995): Diaminohydroxyphosphoribosylaminopyrimidine deaminase (EC 3.5.4.26) / 5-amino-6-(5-phosphoribosylamino)uracil reductase (EC 1.1.1.193); ribE (SSP0996): Riboflavin synthase alpha chain (EC 2.5.1.9); ribBA (SSP0997): 3,4-dihydroxy-2-butanone 4-phosphate synthase / GTP cyclohydrolase II (EC 3.5.4.25); ribH (SSP0998): 6,7-dimethyl-8-ribityllumazine synthase (EC 2.5.1.9).
- ribU. Element: TTCATCTTCGGGGTA... at -148 (score 125.8). Genes: ribU (SSP1262): Substrate-specific component RibU of riboflavin ECF transporter.
